Pathway figure: YAP/TAZ mechano-sensing signaling pathway network
Paper: A Computational Model of YAP/TAZ Mechanosensing. Meng Sun, et al. Biophys J. 2016 Jun 7;110(11):2540-2550. PMC4922562, Figure 1
Candidate Homo sapiens genes, from OCR of the figure and alias matching: RHOA, SRF, MAL

Caption: YAP/TAZ mechano-sensing signaling pathway network. This is the scheme of the computational signaling cascade model. The ECM mechanical properties are transmitted to intracellular signals via adhesion molecules, such as FAK. Adhesion molecules activation induces RhoA binding with GTP. RhoA-GTP drives the formation of actomyosin via mDia and ROCK activation. mDia is a formin that polymerizes F-actin. ROCK can both activate myosin and induce F-actin assembly through LIMK and cofilin. Eventually, the resultant of F-actin and myosin activity, i.e., stress fibers in 2D systems, leads to the YAP/TAZ nuclear translocation. In comparison with the YAP/TAZ mechanical sensing mechanism, SRF/MAL senses mechanical inputs by being inhibited by G-actin. In addition, the Hippo core component LATS is sensitive to cell-cell interaction. In our model, the synergistic effect between the mechanical sensing and the Hippo pathway is predicted due to the interaction of LATS and LIMK. To see this figure in color, go online.
